Organism: Homo sapiens (Human)

Sub-pathway: L-kynurenine from L-tryptophan
Step 1 of 2: Indoleamine 2,3-dioxygenase 1, gene IDO1, UniProt P14902, EC 1.13.11.52
  D-tryptophan + O2 = N-formyl-D-kynurenine [RHEA:14189] PMID:18026683
  L-tryptophan + O2 = N-formyl-L-kynurenine [RHEA:24536] PMID:17671174, PMID:18026683
  Cofactors: heme b
  Regulation: Activity is inhibited by and MTH-trp (methylthiohydantoin-DL-tryptophan), modestly inhibited by L-1MT (1-methyl-L-tryptophan) but not D-1MT (1-methyl-D-tryptophan).
  Location: Cytoplasm, cytosol
  Function: Catalyzes the first and rate limiting step of the catabolism of the essential amino acid tryptophan along the kynurenine pathway (PubMed:17671174, PubMed:18026683). Involved in the peripheral immune tolerance, contributing to maintain homeostasis by preventing autoimmunity or immunopathology that would result from uncontrolled and overreacting immune responses (PubMed:25691885). Tryptophan shortage inhibits T lymphocytes division and accumulation of tryptophan catabolites induces T-cell apoptosis and differentiation of regulatory T-cells (PubMed:25691885). Acts as a suppressor of anti-tumor immunity (PubMed:14502282, PubMed:23103127, PubMed:25157255, PubMed:25691885). Limits the growth of intracellular pathogens by depriving tryptophan (PubMed:25691885). Protects the fetus from maternal immune rejection (PubMed:25691885).
Step 1 of 2: Indoleamine 2,3-dioxygenase 2, gene IDO2, UniProt Q6ZQW0, EC 1.13.11.-
  L-tryptophan + O2 = N-formyl-L-kynurenine [RHEA:24536] PMID:17671174
  Cofactors: heme
  Regulation: Activity is inhibited by D-1MT (1-methyl-D-tryptophan) and MTH-trp (methylthiohydantoin-DL-tryptophan) but not L-1MT (1-methyl-L-tryptophan).
Step 1 of 2: Tryptophan 2,3-dioxygenase, gene TDO2, UniProt P48775, EC 1.13.11.11
  L-tryptophan + O2 = N-formyl-L-kynurenine [RHEA:24536] PMID:25066423, PMID:27762317, PMID:28285122
  Cofactors: heme
  Function: Heme-dependent dioxygenase that catalyzes the oxidative cleavage of the L-tryptophan (L-Trp) pyrrole ring and converts L-tryptophan to N-formyl-L-kynurenine. Catalyzes the oxidative cleavage of the indole moiety.
  Evidence for the pathway: experimental (PMID:25066423, PMID:27762317)
Step 2 of 2: Kynurenine formamidase, gene AFMID, UniProt Q63HM1, EC 3.5.1.9
  N-formyl-L-kynurenine + H2O = L-kynurenine + formate + H(+) [RHEA:13009]
  Location: Cytoplasm, cytosol. Nucleus
  Function: Catalyzes the hydrolysis of N-formyl-L-kynurenine to L-kynurenine, the second step in the kynurenine pathway of tryptophan degradation. Kynurenine may be further oxidized to nicotinic acid, NAD(H) and NADP(H). Required for elimination of toxic metabolites.
  Evidence for the pathway: by sequence model

Pathway: L-tryptophan degradation via kynurenine pathway (amino-acid degradation) in Homo sapiens (Human).
